Organism: Drosophila melanogaster
Source: miRTarBase
Content: experimentally tested microRNA to target interactions; genes are those of the organism named

Repressed targets with strong evidence (2):
- abd-A (abdominal A): Luciferase reporter assay (site ACUCGAUAACUAAAAUACGUAAA, UAAUCACGAUUUCAAAUACGUAAU); GFP reporter assay; PMID 18172160, 18172163
- Ubx (Ultrabithorax): Luciferase reporter assay (site CAGCAACCGAAAAUACGUAAAU, GUCCUGCAGAAGAUGUAUACGUAC); GFP reporter assay (site UUGAGCAGCAACCGAAAAUACGUAAA, UUCUAAACCAAUUUAAGAUACGUAAC); PMID 18172160, 18172163

Tested and not found to be a functional target (1):
- Abd-B (Abdominal B): Luciferase reporter assay; PMID 18172160

microRNA: dme-miR-iab-8-5p
